Reaction: 1D-myo-inositol 1-phosphate [side 1] = 1D-myo-inositol 1-phosphate [side 2]
Mass and charge balanced. Transport between compartments.
Compounds:
- 1D-myo-inositol 1-phosphate (MNXM1364687; chebi:58433), C6H11O9P, charge -2, SMILES O=P([O-])([O-])O[C@@H]1[C@H](O)[C@H](O)[C@@H](O)[C@H](O)[C@H]1O

The same reaction in each source database:
- BiGG: 1D-myo-Inositol 1-phosphate [model boundary] = 1D-myo-Inositol 1-phosphate [extracellular]
- BiGG: 1D-myo-Inositol 1-phosphate [nucleus] = 1D-myo-Inositol 1-phosphate [cytosol]
- VMH: 1D-myo-inositol 1-phosphate(2-) [cytosol] => 1D-myo-inositol 1-phosphate(2-) [nucleus]

Names: Exchange of Myo-Inositol 1-Phosphate; Inositol 1-phosphate nuclear transport (diffusion)

Source identifiers: BiGG EX_mi1p__D_e, BiGG MI1P_Dtn, VMH MI1P_Dtn
MetaNetX MNXR101573
